p-quinones
==========

SwissLipids class SLM:000782049.
Parent class: Quinones
ChEBI: CHEBI:25830
Lipid structures in the class: 1